Epigenetics of Psychosis: A Structured Review with Representative Loci
The Epigenetics of Psychosis: A Structured Review with Representative Loci. Christine L. Miller. Biomedicines. 2022 Mar;10(3):561. PMC8945330, F3

The dopamine signaling pathway that inactivates AKT1 and maintains activity of GSK3β by preventing its phosphorylation by AKT1.
